1-deoxy-D-xylulose 5-phosphate biosynthesis in Caulobacter vibrioides (strain ATCC 19089 / CIP 103742 / CB 15) (Caulobacter crescentus)

Class: Metabolic intermediate biosynthesis

Sub-pathway: 1-deoxy-D-xylulose 5-phosphate from D-glyceraldehyde 3-phosphate and pyruvate
Step 1 of 1: 1-deoxy-D-xylulose-5-phosphate synthase, gene dxs (CC_2068), UniProt Q9A6M5, EC 2.2.1.7
  D-glyceraldehyde 3-phosphate + pyruvate + H(+) = 1-deoxy-D-xylulose 5-phosphate + CO2 [RHEA:12605]
  Cofactors: Mg(2+), thiamine diphosphate
  Evidence for the pathway: by sequence model
